Organism: Opitutus terrae (strain DSM 11246 / JCM 15787 / PB90-1)

Sub-pathway: succinate from succinyl-CoA (ligase route)
Step 1 of 1: Succinate--CoA ligase [ADP-forming] subunit beta, gene sucC (Oter_4233), UniProt B1ZP17, EC 6.2.1.5
  succinyl-CoA + ADP + phosphate => succinate + ATP + CoA [RHEA:17661]
  succinyl-CoA + GDP + phosphate => GTP + succinate + CoA [RHEA:22120]
  Cofactors: Mg(2+)
  Function: Succinyl-CoA synthetase functions in the citric acid cycle (TCA), coupling the hydrolysis of succinyl-CoA to the synthesis of either ATP or GTP and thus represents the only step of substrate-level phosphorylation in the TCA. The beta subunit provides nucleotide specificity of the enzyme and binds the substrate succinate, while the binding sites for coenzyme A and phosphate are found in the alpha subunit.
  Evidence for the pathway: by sequence model

Pathway: tricarboxylic acid cycle (carbohydrate metabolism) in Opitutus terrae (strain DSM 11246 / JCM 15787 / PB90-1).
